SynGO synapse annotation of Ncdn
Organism: Mus musculus
Type: Gene Ontology causal activity model
Rationale: Figure 7: Norbin specifically regulates the mGluR-mediated AMPAR endocytosis. Figure 9: PKA binding to AMPARs through Norbin is critical for the mGluR-mediated AMPAR endocytosis. authors conclude: "Together, these results suggest that activation of Group I mGluRs led to enhanced interaction of PKA with the AMPARs, which is essential for the mGluR-mediated AMPAR endocytosis; and Norbin acts as a scaffolding protein which recruits PKA to the AMPARs subsequent to the activation of Group I mGluRs.". Experimental description: M&M: "Primary neuron cultures were prepared from P0 C57BL/6 mice of both sexes as described previously with minor change"
Gene products: Ncdn

Annotated activities:
1. activity of Ncdn [PMID 34907024]
   part of: regulation of postsynaptic neurotransmitter receptor internalization (occurs in glutamatergic synapse (part of hippocampal formation)) [PMID 34907024]